Mechanisms of human NLRP3 inflammasome activation and regulation
NLRP inflammasomes in health and disease. Zhihao Xu, et al. Mol Biomed. 2024 Dec;5(NA). PMC11033252, F5

The mechanisms of human NLRP3 inflammasome activation and regulation. The activation of NLRP3 inflammasome occurs either through a canonical two-step pathway or a non-canonical pathway, and a direct or alternative pathway. The canonical activation pathway involved 2 steps: a priming (signal 1, left panel) and an activation (signal 2, second panel from left) steps. Priming step is induced by NLRP3 signals, including LPS and TNF, IL-1b, IFNs, lipopolysaccharide (LPS), and sphingosine-1 phosphate (S1P), activate NF-κB that; in turn upregulates the transcription of Nlrp3 gene and other genes (ASC and pro-caspase1) involved in NLRP inflammasome, by interacting with and triggering their receptors. Once transcribed, NLRP3 is pre-activated by interacting with NEK7, forming a complex that will be activated into hetero-complex inflammasome. The canonical activation of NLRP3 inflammasome is induced by signal 2 including PAMPs (nigericin, viral RNA, and MDP) and DAMPs (extracellular ATP, mtDNA, and mtROS) and particulates. The molecular mechanisms behind the polymerization and the activation of NLRP3 inflammasome include activation of several signaling events, including induction of K+ efflux, Ca2+ flux, Cl–efflux, lysosomal disruption, mtROS production, and release of oxidized mtDNA in the cytosolic compartment. Thus, formation of NLRP3 inflammasome includes oligomerization of NLRP3-NEK7, recruitment of ASC, and Casp1. auto-proteolysis of proteolytic cleavage of Casp1 releases p10/p20 active enzyme, which digest Pro-IL-1β and Pro-IL-18 into IL-1β and IL-18 cytokines to promote proinflammatory responses. The subunit p10/p20 of Casp1 also digests GSDMD releasing GSDMD-N that form cell membrane pore to result in pyroptosis of the cell. Non-canonical activation of NLRP3 inflammasome (third panel from left) occurs without priming, as Casp4 is already present in the cytoplasm, and is induced by gram-negative bacteria that release LPS into the cell cytosol. Released LPS activates Casp11 in human (and Casp4/5 in mouse), which cleaves GSDMD complex releasing GSDMD-N that forms gasdermin pores and induces pyroptosis. The gasdermin pore formed constitutes a channel for K+ efflux, which activates the NLRP3 inflammasome, and consequently activate Casp1 and IL-1β and IL-18. The alternative pathway (right panel) activation is induced by TLR4 agonists that activates the TLR4-TRIF-RIPK1-FADD-Casp8 signaling pathway. Consequently, Casp8 activates the NLRP3 inflammasome. Note that, there is no need of K+ efflux, ASC speck formation, to activate inflammasome, and there is no pyroptosis

Possible Homo sapiens genes, matched automatically to the figure's text: TNF, S1PR2, IL1R1, MAVS, MYD88, CASP8, GSDMD, NLRP3, NEK7, CASP1
